Fermentations: Mixed acid

A scenario is the conversion of a defined substrate into a defined product. Each reaction list is pooled over the scenarios named above it and their alternative paths, so a single conversion may use only some of its reactions.

Scenarios: Phosphoenolpyruvate to Oxaloacetate; Pyruvate to Acetate and Formate; Pyruvate to Ethanol and Formate
  ATP + Acetate <=> ADP + Acetylphosphate (EC 2.7.2.1, 2.7.2.15)
  Phosphate + Acetyl-CoA <=> CoA + Acetylphosphate (EC 2.3.1.8)
  H2O + CO2 + Phosphoenolpyruvate => Phosphate + Oxaloacetate + H+ (EC 4.1.1.31)
  NAD + Ethanol <=> NADH + H+ + Acetaldehyde (EC 1.1.1.1, 1.1.1.71)
  NAD + CoA + Acetaldehyde <=> NADH + Acetyl-CoA + H+ (EC 1.2.1.10)
  Acetyl-CoA + Formate <=> CoA + Pyruvate (EC 2.3.1.54)